Protoheme biosynthesis in Leptospira biflexa

Class: Porphyrin-containing compound metabolism

Sub-pathway: protoheme from protoporphyrin-IX
Step 1 of 1: Ferrochelatase, gene hemH, UniProt Q8GCV0, EC 4.98.1.1
  heme b + 2 H(+) = protoporphyrin IX + Fe(2+) [RHEA:22584]
  Location: Cytoplasm
  Function: Catalyzes the ferrous insertion into protoporphyrin IX.
  Evidence for the pathway: by sequence model
